# N-acetyllactosaminide alpha-1,3-galactosyltransferase (gene GGTA1, UniProt P14769, HMDBP13660); also called UDP-galactose:beta-D-galactosyl-1,4-N-acetyl-D-glucosaminide alpha-1,3-galactosyltransferase, Galactosyltransferase

Organism: Bos taurus
EC: 2.4.1.87
Specific function: Synthesizes the galactose-alpha(1,3)-galactose group by catalyzing the transfer of a galactose residue, with an alpha-1,3 linkage, on terminal lactosaminide (Gal-beta-1,4-GlcNAc-R) disaccharide borne by a glycoprotein or a glycolipid. Preferentially glycosylates proteins, can synthesize galactose-alpha(1,3)-galactose on glycoproteins but cannot synthesize the glycolipid called isoglobotrihexosylceramide or isogloboside 3 (iGb3).
Domains: Glyco_transf_6 (PF03414)

## Associated metabolites
Isoglobotrihexosylceramide

## Pathways
Glycosphingolipid biosynthesis - lacto and neolacto series (map00601); protein glycosylation

## Gene Ontology
Biological process: protein galactosylation at cell surface; lipid glycosylation; carbohydrate metabolic process
Cellular component: Golgi cisterna membrane; Golgi apparatus; integral to membrane; vesicle; Golgi cisterna
Molecular function: transferase activity, transferring glycosyl groups; metal ion binding; N-acetyllactosaminide 3-alpha-galactosyltransferase activity

## References
PMID 2503516, PMID 11179209, PMID 11592969, PMID 12011052